Pathway figure: Mitochondrial signaling in cell-to-cell interactions at hypoxia
Paper: Mitochondria-controlled signaling mechanisms of brain protection in hypoxia. Ludmila D. Lukyanova, et al. Front Neurosci. 2015;9:320. PMC4589588, F4

Caption: Mitochondrial signaling in cell-to-cell interactions at hypoxia. Reprogramming of the mitochondrial respiratory chain function in hypoxia is a regulatory and compensatory mechanism, which provides: (1) activation of succinate oxidation, a more efficient pathway of energy production in the conditions of rapidly progressing oxygen shortage (A); (2) succinate-dependent PDH inhibition, subsequent stabilization of HIF-1α, and initiation of HIF-1α transcriptional activity (B); (3) succinate-dependent activation of the GPR91 signaling pathway and related signaling pathways, stimulation of HIF-1α synthesis and transcriptional activity (C).
